A biochemical reaction

[Equation]
Copal-8-ol diphosphate <=> cis-Abienol + Diphosphate

[Compounds]
Diphosphate (C00013, H4P2O7)
Copal-8-ol diphosphate (C20270, C20H38O8P2)
cis-Abienol (C20481, C20H34O)

[Substrate-product pairs]
Copal-8-ol diphosphate / cis-Abienol (RC02338)

[Pathways]
Diterpenoid biosynthesis (map00904)
Biosynthesis of secondary metabolites (map01110)

The reaction described above: (13E)-8alpha-hydroxylabd-13-en-15-yl-diphosphate diphosphate-lyase (cis-abienol forming)
KEGG reaction R10276
Also called: copal-8-ol-diphosphate diphosphate-lyase (cis-abienol forming)

[Enzymes]
cis-abienol synthase (EC 4.2.3.140)

[Orthologs]
cis-abienol synthase (ABS, K20517)
copal-8-ol diphosphate hydratase / cis-abienol synthase (CAS, K20518)

[Cross-references]
RHEA: 34466
